RPL7L1: innate immunity interactions
Curated in InnateDB. Organism: Homo sapiens.

- RNF2 interacts with RPL7L1 (physical association). coimmunoprecipitation, epithelial cell, prostate gland, PMID 24457600; affinity chromatography technology, PMID 24457600